ATP6V0C: pathway-derived functional interactions
Reactome functional interaction network. Organism: Homo sapiens.

ATP6V0C is acted on by [activation] CASTOR1, CASTOR2, FLCN, FNIP1, FNIP2, SAMTOR, SESN1, SESN2.
ATP6V0C is functionally linked, without direction, to [activation, inhibition] DEPDC5, ITFG2, KICS2, KPTN, MIOS, NPRL2, NPRL3, SEC13, SEH1L, SZT2, WDR24, WDR59.
ATP6V0C is functionally linked, without direction, to [same complex, shared input] ATP6AP1, MLST8, MTOR, RHEB, RPTOR, SLC38A9.
ATP6V0C is functionally linked, without direction, to [same complex] ATP6V0A1, ATP6V0A2, ATP6V0A4, ATP6V0B, ATP6V0D1, ATP6V0D2, ATP6V0E1, ATP6V0E2, ATP6V1A, ATP6V1B1, ATP6V1B2, ATP6V1C1, ATP6V1C2, ATP6V1D, ATP6V1E1, ATP6V1E2, ATP6V1F, ATP6V1G1, ATP6V1G2, ATP6V1G3, ATP6V1H, LAMTOR1, LAMTOR2, LAMTOR3, LAMTOR4, LAMTOR5, RRAGA, RRAGB, RRAGC, RRAGD, TCIRG1.
ATP6V0C is inhibited by (-) [inhibition] SH3BP4.